Copper (part 8 of 14)
Homo sapiens, Comparative Toxicogenomics Database, MeSH D003300

- tetrathiomolybdate inhibits the reaction [Copper results in increased phosphorylation of MAPT protein] (PMID 25671100)
- [Zinc Acetate results in decreased abundance of Copper] which results in decreased phosphorylation of MAPT protein (PMID 25671100)
- [NSC 689534 binds to Copper] which results in decreased expression of MARVELD1 mRNA (PMID 20971185)
- [Chelating Agents binds to Copper] which results in decreased expression of MATN2 mRNA (PMID 31162603)
- [NSC 689534 binds to Copper] which results in increased expression of MATN2 mRNA (PMID 20971185)
- [Chelating Agents binds to Copper] which results in increased expression of MAX mRNA (PMID 30911355)
- [NSC 689534 binds to Copper] which results in increased expression of MAX mRNA (PMID 20971185)
- [NSC 689534 binds to Copper] which results in increased expression of MBD1 mRNA (PMID 20971185)
- [NSC 689534 binds to Copper] which results in decreased expression of MBD3 mRNA (PMID 20971185)
- [NSC 689534 binds to Copper] which results in increased expression of MBNL1 mRNA (PMID 20971185)
- [NSC 689534 binds to Copper] which results in decreased expression of MBNL3 mRNA (PMID 20971185)
- [NSC 689534 binds to Copper] which results in decreased expression of MCAM mRNA (PMID 20971185)
- [NSC 689534 binds to Copper] which results in decreased expression of MCCC2 mRNA (PMID 20971185)
- [Chelating Agents binds to Copper] which affects the expression of MCL1 mRNA (PMID 30911355)
- [NSC 689534 binds to Copper] which results in decreased expression of MCM10 mRNA (PMID 20971185)
- [Chelating Agents binds to Copper] which results in decreased expression of MCM2 mRNA (PMID 30911355)
- [NSC 689534 binds to Copper] which results in decreased expression of MCM2 mRNA (PMID 20971185)
- [Chelating Agents binds to Copper] which results in decreased expression of MCM3 mRNA (PMID 30911355)
- [NSC 689534 binds to Copper] which results in decreased expression of MCM3 mRNA (PMID 20971185)
- [Chelating Agents binds to Copper] which results in decreased expression of MCM4 mRNA (PMID 30911355)
- [NSC 689534 binds to Copper] which results in decreased expression of MCM4 mRNA (PMID 20971185)
- [Chelating Agents binds to Copper] which results in decreased expression of MCM5 mRNA (PMID 30911355)
- [NSC 689534 binds to Copper] which results in decreased expression of MCM5 mRNA (PMID 20971185)
- [Chelating Agents binds to Copper] which results in decreased expression of MCM6 mRNA (PMID 30911355)
- [NSC 689534 binds to Copper] which results in decreased expression of MCM6 mRNA (PMID 20971185)
- [Chelating Agents binds to Copper] which results in decreased expression of MCM7 mRNA (PMID 30911355)
- [NSC 689534 binds to Copper] which results in decreased expression of MCM7 mRNA (PMID 20971185)
- [NSC 689534 binds to Copper] which results in decreased expression of MCMBP mRNA (PMID 20971185)
- [NSC 689534 binds to Copper] which results in decreased expression of MCTP2 mRNA (PMID 20971185)
- [NSC 689534 binds to Copper] which results in decreased expression of MDM1 mRNA (PMID 20971185)
- [Chelating Agents binds to Copper] which results in increased expression of MDM2 mRNA (PMID 30911355)
- [Chelating Agents binds to Copper] which results in increased expression of MDM4 mRNA (PMID 30911355)
- [NSC 689534 binds to Copper] which results in increased expression of MDM4 mRNA (PMID 20971185)
- [Chelating Agents binds to Copper] which results in decreased expression of MECOM mRNA (PMID 30911355)
- [NSC 689534 binds to Copper] which results in decreased expression of MED22 mRNA (PMID 20971185)
- [NSC 689534 binds to Copper] which results in decreased expression of MED25 mRNA (PMID 20971185)
- [NSC 689534 binds to Copper] which results in increased expression of MERTK mRNA (PMID 20971185)
- [Chelating Agents binds to Copper] which affects the expression of MET mRNA (PMID 30911355)
- [NSC 689534 binds to Copper] which results in decreased expression of METTL9 mRNA (PMID 20971185)
- [NSC 689534 binds to Copper] which results in decreased expression of MEX3A mRNA (PMID 20971185)
- [NSC 689534 binds to Copper] which results in increased expression of MFAP2 mRNA (PMID 20971185)
- [Disulfiram binds to Copper] which results in decreased expression of and results in decreased activity of MGMT protein (PMID 24193513)
- [Chelating Agents binds to Copper] which results in increased expression of MGST1 mRNA (PMID 30911355)
- [Chelating Agents binds to Copper] which results in increased expression of MGST3 mRNA (PMID 30911355)
- [NSC 689534 binds to Copper] which results in increased expression of MIA2 mRNA (PMID 20971185)
- [Disulfiram binds to Copper] which results in decreased expression of MIDN mRNA (PMID 24690739)
- [NSC 689534 binds to Copper] which results in decreased expression of MIPEP mRNA (PMID 20971185)
- [Air Pollutants, Occupational results in increased abundance of Copper] which results in increased expression of MIR196B mRNA (PMID 27506416)
- [NSC 689534 binds to Copper] which results in increased expression of MIR22HG mRNA (PMID 20971185)
- [NSC 689534 binds to Copper] which results in increased expression of MIR7-3HG mRNA (PMID 20971185)
- [Chelating Agents binds to Copper] which results in decreased expression of MITF mRNA (PMID 30911355)
- [Disulfiram binds to Copper] which results in decreased expression of MIX23 mRNA (PMID 24690739)
- [Copper co-treated with [arsenic trichloride results in increased abundance of Arsenic]] results in increased expression of MKI67 protein (PMID 35809665)
- Copper promotes the reaction [[Progesterone co-treated with Estrogens] results in decreased expression of MKI67 protein] (PMID 32004626)
- [NSC 689534 binds to Copper] which results in decreased expression of MKI67 mRNA (PMID 20971185)
- [Chelating Agents binds to Copper] which results in increased expression of MKNK2 mRNA (PMID 30911355)
- [Chelating Agents binds to Copper] which results in decreased expression of MLH1 mRNA (PMID 30911355)
- [NSC 689534 binds to Copper] which results in increased expression of MLLT11 mRNA (PMID 20971185)
- [NSC 689534 binds to Copper] which results in decreased expression of MMACHC mRNA (PMID 20971185)
- [Organoselenium Compounds binds to Copper] which results in increased expression of MMP1 mRNA (PMID 25167922)
- [Disulfiram binds to Copper] which results in decreased expression of MMP10 mRNA (PMID 24690739)
- [NSC 689534 binds to Copper] which results in increased expression of MMP10 mRNA (PMID 20971185)
- [Organoselenium Compounds binds to Copper] which results in increased expression of MMP10 mRNA (PMID 25167922)
- [NSC 689534 binds to Copper] which results in decreased expression of MMP13 mRNA (PMID 20971185)
- [Clioquinol co-treated with Copper] results in increased expression of and results in increased activity of MMP2 protein (PMID 16648635)
- [Organoselenium Compounds binds to Copper] which results in increased expression of MMP25 mRNA (PMID 25167922)
- [Clioquinol co-treated with Copper] results in increased expression of and results in increased activity of MMP3 protein (PMID 16648635)
- [Disulfiram binds to Copper] which results in decreased expression of MMP3 mRNA (PMID 24690739)
- [NSC 689534 binds to Copper] which results in increased expression of MMP3 mRNA (PMID 20971185)
- [NSC 689534 binds to Copper] which results in decreased expression of MND1 mRNA (PMID 20971185)
- [NSC 689534 binds to Copper] which results in decreased expression of MNS1 mRNA (PMID 20971185)
- [NSC 689534 binds to Copper] which results in decreased expression of MOB3B mRNA (PMID 20971185)
- [NSC 689534 binds to Copper] which results in increased expression of MOCOS mRNA (PMID 20971185)
- [NSC 689534 binds to Copper] which results in increased expression of MORF4L2 mRNA (PMID 20971185)
- [NSC 689534 binds to Copper] which results in increased expression of MOSPD2 mRNA (PMID 20971185)
- [NSC 689534 binds to Copper] which results in decreased expression of MPI mRNA (PMID 20971185)
- [NSC 689534 binds to Copper] which results in increased expression of MPP7 mRNA (PMID 20971185)
- [Disulfiram binds to Copper] which results in increased expression of MPPE1 mRNA (PMID 24690739)
- [NSC 689534 binds to Copper] which results in decreased expression of MPZL2 mRNA (PMID 20971185)
- [Chelating Agents binds to Copper] which results in decreased expression of MRAS mRNA (PMID 30911355)
- [Thiosemicarbazones binds to Copper] which results in increased expression of MRE11 protein (PMID 20931265)
- [NSC 689534 binds to Copper] which results in decreased expression of MRI1 mRNA (PMID 20971185)
- [Disulfiram binds to Copper] which results in decreased expression of MRPL10 mRNA (PMID 24690739)
- [NSC 689534 binds to Copper] which results in decreased expression of MRPL12 mRNA (PMID 20971185)
- [NSC 689534 binds to Copper] which results in decreased expression of MRPL16 mRNA (PMID 20971185)
- [Disulfiram binds to Copper] which results in decreased expression of MRPL18 mRNA (PMID 24690739)
- [NSC 689534 binds to Copper] which results in decreased expression of MRPL23 mRNA (PMID 20971185)
- [NSC 689534 binds to Copper] which results in decreased expression of MRPL4 mRNA (PMID 20971185)
- [Disulfiram binds to Copper] which results in decreased expression of MRPL45 mRNA (PMID 24690739)
- [NSC 689534 binds to Copper] which results in decreased expression of MRPS26 mRNA (PMID 20971185)
- [Chelating Agents binds to Copper] which results in decreased expression of MSH2 mRNA (PMID 30911355)
- [NSC 689534 binds to Copper] which results in decreased expression of MSH2 mRNA (PMID 20971185)
- [Chelating Agents binds to Copper] which results in decreased expression of MSH6 mRNA (PMID 30911355)
- [NSC 689534 binds to Copper] which results in decreased expression of MSH6 mRNA (PMID 20971185)
- [NSC 689534 binds to Copper] which results in decreased expression of MSI2 mRNA (PMID 20971185)
- [NSC 689534 binds to Copper] which results in increased expression of MSRB3 mRNA (PMID 20971185)
- [Disulfiram binds to Copper] which results in decreased expression of MT1A mRNA (PMID 24690739)
- [Disulfiram binds to Copper] which results in decreased expression of MT1B mRNA (PMID 24690739)
- [Organoselenium Compounds binds to Copper] which results in increased expression of MT1B mRNA (PMID 25167922)
- [NSC 689534 binds to Copper] which results in increased expression of MT1E mRNA (PMID 20971185)
- [Organoselenium Compounds binds to Copper] which results in increased expression of MT1E mRNA (PMID 25167922)
- [Disulfiram binds to Copper] which results in decreased expression of MT1F mRNA (PMID 24690739)
- [NSC 689534 binds to Copper] which results in increased expression of MT1F mRNA (PMID 20971185)
- [Organoselenium Compounds binds to Copper] which results in increased expression of MT1F mRNA (PMID 25167922)
- [Disulfiram binds to Copper] which results in decreased expression of MT1G mRNA (PMID 24690739)
- [NSC 689534 binds to Copper] which results in increased expression of MT1G mRNA (PMID 20971185)
- [Organoselenium Compounds binds to Copper] which results in increased expression of MT1G mRNA (PMID 25167922)
- [NSC 689534 binds to Copper] which results in increased expression of MT1H mRNA (PMID 20971185)
- [Organoselenium Compounds binds to Copper] which results in increased expression of MT1H mRNA (PMID 25167922)
- [NSC 689534 binds to Copper] which results in increased expression of MT1HL1 mRNA (PMID 20971185)
- [Disulfiram binds to Copper] which results in decreased expression of MT1L mRNA (PMID 24690739)
- [NSC 689534 binds to Copper] which results in increased expression of MT1M mRNA (PMID 20971185)
- [Organoselenium Compounds binds to Copper] which results in increased expression of MT1M mRNA (PMID 25167922)
- Copper inhibits the reaction [Penicillamine results in decreased expression of MT1X mRNA] (PMID 24892424)
- [Disulfiram binds to Copper] which results in decreased expression of MT1X mRNA (PMID 24690739)
- [NSC 689534 binds to Copper] which results in increased expression of MT1X mRNA (PMID 20971185)
- [Organoselenium Compounds binds to Copper] which results in increased expression of MT1X mRNA (PMID 25167922)
- [NSC 689534 binds to Copper] which results in increased expression of MT2A mRNA (PMID 20971185)
- [Organoselenium Compounds binds to Copper] which results in increased expression of MT2A mRNA (PMID 25167922)
- Copper binds to [MT3 protein binds to Zinc] (PMID 17389590)
- [Disulfiram binds to Copper] which results in decreased expression of MT3 mRNA (PMID 24690739)
- MT3 protein binds to Copper (PMID 36918407)
- [[MT3 protein binds to Zinc] which co-treated with Ascorbic Acid] inhibits the reaction [Copper results in increased chemical synthesis of Hydroxyl Radical] (PMID 17389590)
- [MT3 protein binds to Zinc] which results in increased reduction of Copper (PMID 17389590)
- [[MT3 protein binds to Zinc] which results in increased reduction of Copper] promotes the reaction [Copper binds to [MT3 protein binds to Zinc]] (PMID 17389590)
- [NSC 689534 binds to Copper] which results in decreased expression of MTAP mRNA (PMID 20971185)
- [NSC 689534 binds to Copper] which results in decreased expression of MTARC1 mRNA (PMID 20971185)
- [NSC 689534 binds to Copper] which results in decreased expression of MTARC2 mRNA (PMID 20971185)
- [NSC 689534 binds to Copper] which results in decreased expression of MTCL1 mRNA (PMID 20971185)
- Copper promotes the reaction [MTF1 protein binds to MTF1 protein] (PMID 22057392)
- Copper promotes the reaction [Zinc results in increased activity of MTF1 protein] (PMID 22057392)
- [Disulfiram binds to Copper] which results in decreased expression of MTF1 mRNA (PMID 24690739)
- MTF1 protein affects the reaction [Copper results in increased expression of XAF1 mRNA] (PMID 28507149)
- MTF1 protein affects the reaction [Copper results in increased expression of XAF1 protein] (PMID 28507149)
- MTF1 results in decreased susceptibility to Copper (PMID 15318808)
- tris(2-carboxyethyl)phosphine inhibits the reaction [Copper promotes the reaction [MTF1 protein binds to MTF1 protein]] (PMID 22057392)
- [NSC 689534 binds to Copper] which results in decreased expression of MTFMT mRNA (PMID 20971185)
- [NSC 689534 binds to Copper] which results in decreased expression of MTHFD1 mRNA (PMID 20971185)
- [Chelating Agents binds to Copper] which results in increased expression of MTHFD2 mRNA (PMID 30911355)
- [NSC 689534 binds to Copper] which results in increased expression of MTHFD2L mRNA (PMID 20971185)
- MTHFR protein polymorphism affects the abundance of Copper (PMID 24583748)
- [NSC 689534 binds to Copper] which results in increased expression of MTMR11 mRNA (PMID 20971185)
- [NSC 689534 binds to Copper] which results in decreased expression of MTMR4 mRNA (PMID 20971185)
- [Chelating Agents binds to Copper] which results in decreased expression of MTOR mRNA (PMID 30911355)
- [NSC 689534 binds to Copper] which results in decreased expression of MVB12B mRNA (PMID 20971185)
- [Disulfiram binds to Copper] which results in increased expression of MX1 mRNA (PMID 24690739)
- [NSC 689534 binds to Copper] which results in increased expression of MXD1 mRNA (PMID 20971185)
- [NSC 689534 binds to Copper] which results in decreased expression of MXRA7 mRNA (PMID 20971185)
- [NSC 689534 binds to Copper] which results in decreased expression of MYB mRNA (PMID 20971185)
- [NSC 689534 binds to Copper] which results in decreased expression of MYBBP1A mRNA (PMID 20971185)
- [Chelating Agents binds to Copper] which results in increased expression of MYC mRNA (PMID 30911355)
- [NSC 689534 binds to Copper] which results in decreased expression of MYC mRNA (PMID 20971185)
- [NSC 689534 binds to Copper] which results in decreased expression of MYCBP mRNA (PMID 20971185)
- [NSC 689534 binds to Copper] which results in decreased expression of MYH10 mRNA (PMID 20971185)
- [Disulfiram binds to Copper] which results in decreased expression of MYLIP mRNA (PMID 24690739)
- [NSC 689534 binds to Copper] which results in increased expression of MYLIP mRNA (PMID 20971185)
- [Disulfiram binds to Copper] which results in increased expression of MYLK mRNA (PMID 24690739)
- [NSC 689534 binds to Copper] which results in increased expression of MYLK mRNA (PMID 20971185)
- [NSC 689534 binds to Copper] which results in increased expression of MYO5A mRNA (PMID 20971185)
- [NSC 689534 binds to Copper] which results in increased expression of N4BP2 mRNA (PMID 20971185)
- [NSC 689534 binds to Copper] which results in increased expression of N4BP2L2 mRNA (PMID 20971185)
- [NSC 689534 binds to Copper] which results in decreased expression of NAA15 mRNA (PMID 20971185)
- [NSC 689534 binds to Copper] which results in increased expression of NAA38 mRNA (PMID 20971185)
- [NSC 689534 binds to Copper] which results in decreased expression of NAA40 mRNA (PMID 20971185)
- [NSC 689534 binds to Copper] which results in decreased expression of NACC1 mRNA (PMID 20971185)
- [NSC 689534 binds to Copper] which results in increased expression of NALCN mRNA (PMID 20971185)
- [NSC 689534 binds to Copper] which results in increased expression of NANOS1 mRNA (PMID 20971185)
- [NSC 689534 binds to Copper] which results in increased expression of NAP1L2 mRNA (PMID 20971185)
- [Chelating Agents binds to Copper] which results in decreased expression of NAPA mRNA (PMID 31162603)
- [NSC 689534 binds to Copper] which results in decreased expression of NASP mRNA (PMID 20971185)
- [NSC 689534 binds to Copper] which results in decreased expression of NAT10 mRNA (PMID 20971185)
- [Disulfiram binds to Copper] which results in increased expression of NAT14 mRNA (PMID 24690739)
- [NSC 689534 binds to Copper] which results in decreased expression of NAT14 mRNA (PMID 20971185)
- [Disulfiram binds to Copper] which results in decreased expression of NAT5 mRNA (PMID 24690739)
- [Chelating Agents binds to Copper] which results in increased expression of NAV1 mRNA (PMID 31162603)
- [NSC 689534 binds to Copper] which results in increased expression of NAV3 mRNA (PMID 20971185)
- [Disulfiram binds to Copper] which results in increased expression of NBPF3 mRNA (PMID 24690739)
- [NSC 689534 binds to Copper] which results in increased expression of NBR2 mRNA (PMID 20971185)
- [NSC 689534 binds to Copper] which results in decreased expression of NCAPD2 mRNA (PMID 20971185)
- [NSC 689534 binds to Copper] which results in decreased expression of NCAPD3 mRNA (PMID 20971185)
- [NSC 689534 binds to Copper] which results in decreased expression of NCAPG mRNA (PMID 20971185)
- [NSC 689534 binds to Copper] which results in decreased expression of NCAPH mRNA (PMID 20971185)
- [Disulfiram binds to Copper] which results in increased expression of NCEH1 mRNA (PMID 24690739)
- [NSC 689534 binds to Copper] which results in increased expression of NCF2 mRNA (PMID 20971185)
- [Chelating Agents binds to Copper] which results in increased expression of NCOA3 mRNA (PMID 30911355)
- [NSC 689534 binds to Copper] which results in increased expression of NCOA3 mRNA (PMID 20971185)
- [Chelating Agents binds to Copper] which results in decreased expression of NCOA4 mRNA (PMID 30911355)
- [Disulfiram binds to Copper] which results in increased expression of NCOA7 mRNA (PMID 24690739)
- [NSC 689534 binds to Copper] which results in increased expression of NCOA7 mRNA (PMID 20971185)
- [Disulfiram binds to Copper] which results in increased expression of NCSTN mRNA (PMID 24690739)
- [NSC 689534 binds to Copper] which results in decreased expression of NDC1 mRNA (PMID 20971185)
- [NSC 689534 binds to Copper] which results in decreased expression of NDC80 mRNA (PMID 20971185)
- NDRG1 protein results in decreased susceptibility to [di-2-pyridylketone-4,4-dimethyl-3-thiosemicarbazone binds to Copper] (PMID 24532803)
- [NSC 689534 binds to Copper] which results in increased expression of NDRG1 mRNA (PMID 20971185)
- [NSC 689534 binds to Copper] which results in increased expression of NEAT1 mRNA (PMID 20971185)
- [Disulfiram binds to Copper] which results in decreased expression of NEFH mRNA (PMID 24690739)
- [NSC 689534 binds to Copper] which results in decreased expression of NEFL mRNA (PMID 20971185)
- Copper binds to and affects the folding of and results in decreased activity of NEIL1 protein (PMID 20622253)
- Curcumin inhibits the reaction [Copper binds to and results in decreased activity of NEIL1 protein] (PMID 20622253)
- [tris(2-carboxyethyl)phosphine co-treated with Edetic Acid] inhibits the reaction [Copper results in decreased activity of NEIL1 protein] (PMID 20622253)
- Copper binds to and results in decreased activity of NEIL2 protein (PMID 20622253)
- [NSC 689534 binds to Copper] which results in decreased expression of NEIL2 mRNA (PMID 20971185)
- [NSC 689534 binds to Copper] which results in decreased expression of NEK2 mRNA (PMID 20971185)
- [NSC 689534 binds to Copper] which results in decreased expression of NEK6 mRNA (PMID 20971185)
- [NSC 689534 binds to Copper] which results in decreased expression of NELL2 mRNA (PMID 20971185)
- [NSC 689534 binds to Copper] which results in decreased expression of NES mRNA (PMID 20971185)
- [NSC 689534 binds to Copper] which results in increased expression of NEU1 mRNA (PMID 20971185)
- [Chelating Agents binds to Copper] which results in increased expression of NF1 mRNA (PMID 30911355)
- [NSC 689534 binds to Copper] which results in increased expression of NFAT5 mRNA (PMID 20971185)
- [Chelating Agents binds to Copper] which affects the expression of NFE2L2 mRNA (PMID 30911355)
- [Chelating Agents binds to Copper] which results in increased expression of NFE2L2 mRNA (PMID 30911355)
- [Chitosan metabolite results in decreased susceptibility to Copper] which results in increased phosphorylation of NFE2L2 protein (PMID 25542178)
- [Disulfiram binds to Copper] which results in increased expression of NFE2L3 mRNA (PMID 24690739)
- [NSC 689534 binds to Copper] which results in decreased expression of NFIA mRNA (PMID 20971185)
- [NSC 689534 binds to Copper] which results in increased expression of NFIL3 mRNA (PMID 20971185)
- [Chelating Agents binds to Copper] which results in increased expression of NFKB1 mRNA (PMID 30911355)
- Copper inhibits the reaction [N,N,N',N'-tetrakis(2-pyridylmethyl)ethylenediamine affects the localization of NFKB1 protein] (PMID 18615482)
- [Disulfiram binds to Copper] which results in increased expression of NFKB1 mRNA (PMID 24690739)
- [Chelating Agents binds to Copper] which affects the expression of NFKB2 mRNA (PMID 30911355)
- [Chelating Agents binds to Copper] which affects the expression of NFKBIA mRNA (PMID 30911355)
- [Chelating Agents binds to Copper] which results in decreased phosphorylation of NFKBIA protein (PMID 30911355)
- Copper inhibits the reaction [N,N,N',N'-tetrakis(2-pyridylmethyl)ethylenediamine results in increased degradation of NFKBIA protein] (PMID 18615482)
- [Disulfiram binds to Copper] which results in increased expression of NFKBIA protein (PMID 24690739)
- [Disulfiram binds to Copper] which results in increased expression of NFKBIB protein (PMID 24690739)
- NGB protein results in decreased uptake of Copper (PMID 19154338)
- [Disulfiram binds to Copper] which results in decreased expression of NGDN mRNA (PMID 24690739)
- [Chelating Agents binds to Copper] which results in increased expression of NGF mRNA (PMID 30911355)
- [NSC 689534 binds to Copper] which results in increased expression of NGF mRNA (PMID 20971185)
- [Chelating Agents binds to Copper] which affects the expression of NGFR mRNA (PMID 30911355)
- [Thiosemicarbazones binds to Copper] which results in increased expression of NHERF1 protein (PMID 20931265)
- [Disulfiram binds to Copper] which results in increased expression of NIBAN1 mRNA (PMID 24690739)
- [NSC 689534 binds to Copper] which results in increased expression of NIBAN1 mRNA (PMID 20971185)
- [NSC 689534 binds to Copper] which results in decreased expression of NIN mRNA (PMID 20971185)
- [NSC 689534 binds to Copper] which results in decreased expression of NIPSNAP1 mRNA (PMID 20971185)
- [NSC 689534 binds to Copper] which results in increased expression of NIT1 mRNA (PMID 20971185)
- [Chelating Agents binds to Copper] which results in decreased expression of NKX2-5 mRNA (PMID 31162603)
- [Chelating Agents binds to Copper] which results in increased expression of NKX3-1 mRNA (PMID 30911355)
- [NSC 689534 binds to Copper] which results in increased expression of NLRC4 mRNA (PMID 20971185)
- [NSC 689534 binds to Copper] which results in increased expression of NLRP1 mRNA (PMID 20971185)
- NME1 protein binds to Copper (PMID 14534351, 15359738)
- [Disulfiram binds to Copper] which results in decreased expression of NME1-NME2 mRNA (PMID 24690739)
- [NSC 689534 binds to Copper] which results in decreased expression of NME4 mRNA (PMID 20971185)
- [NSC 689534 binds to Copper] which results in increased expression of NMNAT2 mRNA (PMID 20971185)
- [Copper binds to N'-((2-hydroxyphenyl)carbonothioyl)pyridine-2-carbohydrazide] which results in decreased activity of NMT1 protein (PMID 16600465)
- [NSC 689534 binds to Copper] which results in decreased expression of NMU mRNA (PMID 20971185)
- [NSC 689534 binds to Copper] which results in increased expression of NNMT mRNA (PMID 20971185)
- [NSC 689534 binds to Copper] which results in decreased expression of NOG mRNA (PMID 20971185)
- [Disulfiram binds to Copper] which results in decreased expression of NOL12 mRNA (PMID 24690739)
- [NSC 689534 binds to Copper] which results in increased expression of NOL3 mRNA (PMID 20971185)
- [NSC 689534 binds to Copper] which results in decreased expression of NOP56 mRNA (PMID 20971185)
- Plant Extracts inhibits the reaction [Copper results in increased expression of NOS1 mRNA] (PMID 16962711)
- Plant Extracts inhibits the reaction [Copper results in increased expression of NOS1 protein] (PMID 16962711)
- Plant Extracts inhibits the reaction [Copper results in increased expression of NOS2 mRNA] (PMID 16962711)
- Plant Extracts inhibits the reaction [Copper results in increased expression of NOS2 protein] (PMID 16962711)
- [Disulfiram binds to Copper] which results in decreased expression of NOSIP mRNA (PMID 24690739)
- [Disulfiram binds to Copper] which results in decreased expression of NP mRNA (PMID 24690739)
- [NSC 689534 binds to Copper] which results in increased expression of NPC1 mRNA (PMID 20971185)
- [NSC 689534 binds to Copper] which results in increased expression of NPC2 mRNA (PMID 20971185)
- [Disulfiram binds to Copper] which results in increased expression of NPEPL1 mRNA (PMID 24690739)
- [NSC 689534 binds to Copper] which results in decreased expression of NPNT mRNA (PMID 20971185)
- [Disulfiram binds to Copper] which results in decreased expression of NPPB mRNA (PMID 24690739)
- [NSC 689534 binds to Copper] which results in decreased expression of NPR3 mRNA (PMID 20971185)
- [Disulfiram binds to Copper] which results in decreased expression of NPTX2 mRNA (PMID 24690739)
- [Chelating Agents binds to Copper] which results in increased expression of NQO1 mRNA (PMID 30911355)
- [NSC 689534 binds to Copper] which results in increased expression of NR1D2 mRNA (PMID 20971185)
- [NSC 689534 binds to Copper] which results in increased expression of NR1H4 mRNA (PMID 20971185)
- [NSC 689534 binds to Copper] which results in decreased expression of NR2F1 mRNA (PMID 20971185)
- [Chelating Agents binds to Copper] which results in decreased expression of NR4A1 mRNA (PMID 30911355)
- [Disulfiram binds to Copper] which results in decreased expression of NRARP mRNA (PMID 24690739)
- [Chelating Agents binds to Copper] which results in increased expression of NRAS mRNA (PMID 30911355)
- [Disulfiram binds to Copper] which results in decreased expression of NRAS mRNA (PMID 24690739)
- [Chelating Agents binds to Copper] which results in increased expression of NRCAM mRNA (PMID 31162603)
- [NSC 689534 binds to Copper] which results in decreased expression of NRGN mRNA (PMID 20971185)
- [Disulfiram binds to Copper] which results in increased expression of NRP1 mRNA (PMID 24690739)
- [NSC 689534 binds to Copper] which results in increased expression of NRP1 mRNA (PMID 20971185)
- [Chelating Agents binds to Copper] which results in decreased expression of NRXN3 mRNA (PMID 31162603)
- [NSC 689534 binds to Copper] which results in decreased expression of NSD2 mRNA (PMID 20971185)
- [Disulfiram binds to Copper] which results in increased expression of NSUN5P2 mRNA (PMID 24690739)
- [NSC 689534 binds to Copper] which results in decreased expression of NT5DC2 mRNA (PMID 20971185)
- [Disulfiram binds to Copper] which results in increased expression of NT5E mRNA (PMID 24690739)
